Targeting the PI3K and BTK pathways in NHL
Treatment challenges in the management of relapsed or refractory non-Hodgkin’s lymphoma – novel and emerging therapies. Mark P Chao. Cancer Manag Res. 2013;5:251-269. PMC3775637, F3

Targeting the PI3K and BTK pathways in NHL. The B-cell receptor-signaling pathway (purple) is initiated through phosphorylation of coreceptors that recruit spleen tyrosine kinase (SYK), which then phosphorylates downstream kinases, including PLCγ, leading to activation of Bruton tyrosine kinase (BTK). BTK then binds phosphatidylinositol (3,4,5)-triphosphate (PIP3), which in turn hydrolyzes phosphatidylinositol 4,5-bisphosphate (PIP2) into two second messengers – inositol triphosphate (IP3) and diacylglycerol (DAG) – that ultimately activate downstream proteins involved in B-cell signaling. In the PI3K pathway (orange), activation of receptor tyrosine kinases (RTKs) through adaptor proteins phosphorylate subunits of PI3K, leading to conversion of PIP2 to PIP3. Phosphorylation of the tumor suppressor PTEN terminates PI3K. Accumulation of PIP3 leads to phosphorylation of AKT, which further activates downstream pathways, including mTOR (through the tuberous sclerosis complex 1/2 (TSC1/2)) and other essential pathways. Therapeutic inhibition of select pathway components that have been investigated in clinical trials for NHL are shown.Abbreviations: 4EBP-1, 4E-binding protein 1; GSK3, glycogen synthase kinase 3; mTOR, mammalian target of rapamycin; mTORC, mTOR complex; MDM2, mouse double minute 2 homolog; P, phosphorylation site; PI3K, phosphoinositide 3-kinase; PLC, phospholipase C gamma; PTEN, phosphatase and tensin homolog; RHEB, Ras homolog enriched in brain; S6K, S6 kinase.

Candidate Homo sapiens genes, from OCR of the figure and alias matching: SYK, PTEN, TSC2, TSC1, BTK, RHEB, MDM2, MYC
Candidate Mus musculus genes, from OCR of the figure and alias matching: Syk, Pten, Tsc2, Tsc1, Btk, Rheb, Mdm2, Mtor, Myc
